# Rotavirus protein VP3
KEGG ortholog K25310
Symbol: VP3
EC: 3.1.4.-, 2.7.7.50, 2.1.1.56

[Pathways]
* Viral replication (map03240)
* Virion - Rotavirus (map03271)
